Interplay of Developmental Hippo–Notch Signaling Pathways with the DNA Damage Response in Prostate Cancer
Interplay of Developmental Hippo–Notch Signaling Pathways with the DNA Damage Response in Prostate Cancer. Ioanna Mourkioti, et al. Cells. 2022 Aug;11(15):2449. PMC9367915, F2

DDR/Hippo/Notch pathway interplay in prostate cancer. Schematic representation of the DDR/Hippo/Notch pathway crosstalk in prostate cancer through the AR, ERG, AKT and TLK1 molecular hubs (1–4) boxed in yellow. Stimulatory effects between different pathway components are represented with blue lines while inhibitory signals are marked in red.

Candidate Homo sapiens genes, from OCR of the figure and alias matching: AR, MST1, ATM, LATS2, SPOP, ERG, ATR, PTEN, NOTCH1, NEK1, TLK1, DLL1, JAG1, HEY
Candidate Mus musculus genes, from OCR of the figure and alias matching: Ar, Mst1, Atm, Lats2, Spop, Erg, Atr, Pten, Notch1, Nek1, Tlk1, Myc, Dll1, Jag1
